Caption: Confluence of SABR and Immunotherapy. Apoptosis can be initiated by SABR-induced DNA damage and upregulation of the p53 tumor suppressor gene. In addition, apoptosis can be triggered by SABR-induced damage to the cellular lipid membrane, which can induce ceramide formation and activate the SAPK/JNK signaling pathway. Thus, SAPK/JNK can upregulate PKR expression, which can induce MHC and cytokines via NF-κB. SABR can induce cellular expression of MHC Class I, adhesion molecules, costimulatory molecules, heat shock proteins, inflammatory mediators, immunomodulatory cytokines, and death receptors.
Paper: The Confluence of Stereotactic Ablative Radiotherapy and Tumor Immunology. Steven Eric Finkelstein, et al. Clin Dev Immunol. 2011;2011:439752. PMC3227385, F1
Pathway figure: Confluence of SABR and Immunotherapy
